Transcription factor: Ing4 (inhibitor of growth family, member 4)
Species: Mus musculus
Database: TRRUST v2
Content: regulatory links found by sentence-based text mining and checked by hand

Activated targets (1):
- Trp53 (transformation related protein 53): PMID 19895734
